Curated chemical-gene interactions, Comparative Toxicogenomics Database
Organism: Xenopus laevis

The compound results in increased expression of mRNA:
- BCL2L1, CAT, DIO2, EIF4E, ERO1A, ETF1, GADD45G, GSPT2, GSTM2, GSTP1, HIF1A, HSPD1, KIF2C, MCM2, MCM5, NOLC1, PCNA, RAB5A, RAB7, RCC1.L, SAR1A, SOD2, TMED2, XBP1 (PMID 18801409)
- CGA.S, TSHB-A (PMID 16396842)
- SLC5A5, TSHB (PMID 16837620)
- THRB (PMID 16290818)

The compound results in decreased expression of mRNA:
- CLDN6, GAS6, KIF2C, KLF9.L, MCM2, PCNA, THRB (PMID 18801409)

Compound: Ethylenethiourea (MeSH D005031)
